Gpr21 (MGI:MGI:2441890)
Organism: Mus musculus
Type: Gene Ontology causal activity model

Annotated activities:
- Gpr21 acts causally upstream of or within positive regulation of multicellular organism growth [PMID 22155242]
- Gpr21 acts causally upstream of or within glucose homeostasis [PMID 22653059]
- Gpr21 acts causally upstream of or within negative regulation of insulin receptor signaling pathway [PMID 22653059]